Reaction: AH2 (MNXM1102421) + S-sulfo-L-cysteine (MNXM732924) = L-alanine (MNXM1105732) + hydrogenselenide (MNXM1368697) + A (MNXM35)
Not balanced or not checked.

The same reaction in each source database:
- ModelSEED: L-Selenocysteine + AH2 = L-Alanine + Selenide + A

Names: L-Selenocysteine reductase; selenocysteine lyase
EC numbers: 4.4.1.16 (selenocysteine lyase)
Source identifiers: ModelSEED rxn06420
MetaNetX MNXR151404
